MNXR163825: reaction in the MetaNetX namespace

Reaction: (11S,14S)-Cyclo-(L-Trp-L-Phe) = L-tryptophan + L-phenylalanine
Not balanced or not checked.
Compounds:
- (11S,14S)-Cyclo-(L-Trp-L-Phe) (MNXM100926; chebi:68230), C20H19N3O2, charge 0, SMILES O=C1N[C@@H](CC2=CNC3=C2C=CC=C3)C(=O)N[C@H]1CC1=CC=CC=C1
- L-tryptophan (MNXM741553; chebi:57912), C11H12N2O2, charge 0, SMILES [NH3+][C@@H](CC1=CNC2=C1C=CC=C2)C(=O)[O-]
- L-phenylalanine (MNXM741664; chebi:58095), C9H11NO2, charge 0, SMILES [NH3+][C@@H](CC1=CC=CC=C1)C(=O)[O-]
EC numbers: 6.3.2.-

The same reaction in each source database:
- KEGG R12413: L-Tryptophan + L-Phenylalanine <=> Cyclo(L-Trp-L-Phe)
